Compound: Formylpyruvate
KEGG compound C02150

Properties
- Formula: C4H4O4
- Exact mass: 116.0110
- Mol weight: 116.07

Cross-references
- PubChem: 5227
- ChEBI: 5159
- NIKKAJI: J2.735.563C
